Class: protein

Ligands:
Approved drug: dapsone (inhibitor, inhibition; pKi 5.2; plasmodium falciparum; PMID 2024960)
Approved drug: sulfadoxine (pIC50 5.4; plasmodium falciparum dd2; [3H]-hypoxanthine incorporation; PMID 9076734)
Approved drug: sulfadoxine (pIC50 7.1; plasmodium falciparum 3d7; [3H]-hypoxanthine incorporation; PMID 9076734)
Approved drug: sulfadoxine (pIC50 8.4; plasmodium falciparum hb3; [3H]-hypoxanthine incorporation; PMID 9076734)
Approved drug: sulfadoxine (pIC50 6.7; plasmodium falciparum k1; [3H]-hypoxanthine incorporation; PMID 9076734)

Target: Plasmodium falciparum hydroxymethyldihydropterin pyrophosphokinase-dihydropteroate synthase
Family: Folate biosynthesis enzymes